EC 1.14.13.169: sphinganine C4-monooxygenase (BRENDA)
Class: Oxidoreductases > Acting on paired donors, with incorporation or reduction of molecular oxygen > With NADH or NADPH as one donor, and incorporation of one atom of oxygen into the other donor
transferred to EC 1.14.18.5